Prkag1 (MGI:MGI:108411)
GO-CAM causal activity model. Organism: Mus musculus.

Annotated activities:
- Prkag1 has AMP-activated protein kinase activity [author statement supported by traceable reference: PMID 10098881]
Other statements:
- Prkag1 (located in nucleus) [direct assay: PMID 10098881]